Organism: Homo sapiens
Source: UniProt family, family

Members (19):
WNT1, WNT10A, WNT10B, WNT11, WNT16, WNT2, WNT2B, WNT3, WNT3A, WNT4, WNT5A, WNT5B, WNT6, WNT7A, WNT7B, WNT8A, WNT8B, WNT9A, WNT9B

Category: Wnt